Zymosan
Canis lupus familiaris, Comparative Toxicogenomics Database, MeSH D015054

Effects on cell and tissue processes:
- Zymosan results in increased neutrophil activation involved in immune response, in Blood (PMID 29306782)
- Zymosan results in increased reactive oxygen species biosynthetic process, in Blood (PMID 29306782)
